A KEGG reference pathway (all organisms)

## Interactions and regulation
- TGFA activates EGFR.
- EGFR activates SHC1 group (SHC1, SHC2, SHC3, SHC4) and PIK3CA_B_D/PIK3R1_2_3.
- EGFR indirectly activates PLCG1/PLCG2.
- SHC1 group activates GRB2.
- GRB2 activates SOS.
- SOS activates HRAS/KRAS/NRAS.
- HRAS/KRAS/NRAS activates ARAF/BRAF/RAF1.
- ARAF/BRAF/RAF1 activates MAP2K1/MAP2K2 by phosphorylation.
- MAP2K1/MAP2K2 activates ERK by phosphorylation.
- PLCG1/PLCG2 activates D-myo-Inositol 1,4,5-trisphosphate and Diacylglycerol.
- Diacylglycerol activates PRKCA/PRKCB/PRKCG.
- PRKCA/PRKCB/PRKCG activates ELK1.
- D-myo-Inositol 1,4,5-trisphosphate indirectly activates Calcium cation.
- Calcium cation activates PRKCA/PRKCB/PRKCG.
- PIK3CA_B_D/PIK3R1_2_3 activates Phosphatidylinositol-3,4,5-trisphosphate.
- Phosphatidylinositol-3,4,5-trisphosphate activates AKT.
- AKT indirectly activates MTOR.
- AKT inhibits BAD.
- BAD inhibits BCL2L1.
- MTOR activates RPS6KB.
- RB1 has lost its interaction with transcription factor E2F1/transcription factor E2F2/transcription factor E2F3.
- IGF2 activates IGF1R.
- IGF1R activates SHC1 group and PIK3CA_B_D/PIK3R1_2_3.
- The complex of TERT + TERC activates DNA.
- PTEN has lost its interaction with Phosphatidylinositol-3,4,5-trisphosphate.
- TP53 has lost its interaction with CDKN1A, GADD45, BAX, BAK, DDB2 and POLK.
- CDKN2A has lost its interaction with the complex of CDK4/CDK6 + CCND1.
- The complex of CDK4/CDK6 + CCND1 phosphorylates RB1.
- RB1 dissociates from transcription factor E2F1/transcription factor E2F2/transcription factor E2F3.
- TGFB1/TGFB2/TGFB3 activates the complex of TGFBR1 + TGFBR2.
- The complex of TGFBR1 + TGFBR2 has lost its interaction with SMAD2/SMAD3.
- SMAD2/SMAD3 binds SMAD4.
- WNT1 group (WNT1, WNT2, WNT3, WNT4, WNT5, WNT6, WNT7, WNT8, WNT9, WNT10, WNT11, WNT16) activates the complex of LRP5_6 + FZD1_7 group (FZD1_7, FZD2, FZD3, FZD4, FZD5_8, FZD6, FZD9_10).
- FZD1_7 group activates DVL.
- DVL binds FRAT1/FRAT2.
- DVL inhibits GSK3B.
- Superoxide inhibits KLHL19.
- KLHL19 inhibits NFE2L2.
- Acrolein inhibits KLHL19.
- Hydroperoxyl radical inhibits KLHL19.
- 4-Hydroxynonenal inhibits KLHL19.
- The complex of AXIN1/AXIN2 + APC + GSK3B inhibits the complex of CSNK1A + CTNNB1 by phosphorylation.
- Hydrogen peroxide inhibits KLHL19.
- Nitric oxide inhibits KLHL19.
- CTNNB1 activates TCF7 group (TCF7, TCF7L1, TCF7L2, LEF1).
- TCF7 group induces expression of MYC and CCND1.
- Hydroxyl radical inhibits KLHL19.
- NFE2L2 induces expression of HMOX1, NQO1, GST/GSTP and TXNRD.
- HGF activates MET.
- MET activates GRB2 and GAB1.
- GAB1 activates PIK3CA_B_D/PIK3R1_2_3.
- AKT inhibits BAD by phosphorylation.
- The complex of ARID1 + ACTB_G1 + BAF45A/DPF1_3 + ACTL6A/ACTL6B + SMARCD + SMARCE1 binds the complex of SMARCB1 + SMARCC + SMARCA2_4.
- The complex of SMARCB1 + SMARCC + SMARCA2_4 binds the complex of ARID2 + PBRM1 + SMARCE1 + BRD7 + ACTB_G1 + ACTL6A/ACTL6B + SMARCD + BAF45A/DPF1_3.

## Orthologs on the map
- wingless-type MMTV integration site family, member 2 (WNT2, K00182): human WNT2, WNT2B
- wingless-type MMTV integration site family, member 3 (WNT3, K00312): human WNT3, WNT3A
- NAD(P)H dehydrogenase (quinone) (NQO1, K00355) [EC 1.6.5.2]: human NQO1
- wingless-type MMTV integration site family, member 4 (WNT4, K00408): human WNT4
- wingless-type MMTV integration site family, member 5 (WNT5, K00444): human WNT5A, WNT5B
- wingless-type MMTV integration site family, member 6 (WNT6, K00445): human WNT6
- heme oxygenase 1 (HMOX1, K00510) [EC 1.14.14.18]: human HMOX1, HMOX2
- wingless-type MMTV integration site family, member 7 (WNT7, K00572): human WNT7A, WNT7B
- wingless-type MMTV integration site family, member 8 (WNT8, K00714): human WNT8A, WNT8B
- glutathione S-transferase (GST, gst, K00799) [EC 2.5.1.18]: human GSTO2, GSTA5, GSTT4, GSTA1, GSTA2, GSTA3, GSTA4, GSTM1, GSTM2, GSTM3, GSTM4, GSTM5, GSTP1, GSTT1, GSTT2, MGST1, MGST2, MGST3, GSTT2B, GSTO1; budding yeast GTT1, URE2; E. coli gstB, gstA, yfcF
- phosphatidylinositol-4,5-bisphosphate 3-kinase catalytic subunit alpha/beta/delta (PIK3CA_B_D, K00922) [EC 2.7.1.153]: human PIK3CA, PIK3CB, PIK3CD, PIK3CG
- wingless-type MMTV integration site family, member 9 (WNT9, K01064): human WNT9A, WNT9B
- phosphatidylinositol-3,4,5-trisphosphate 3-phosphatase and dual-specificity protein phosphatase PTEN (PTEN, K01110) [EC 3.1.3.16, 3.1.3.48, 3.1.3.67]: human PTEN; budding yeast TEP1
- phosphatidylinositol phospholipase C, gamma-1 (PLCG1, K01116) [EC 3.1.4.11]: human PLCG1
- wingless-type MMTV integration site family, member 10 (WNT10, K01357): human WNT10B, WNT10A
- wingless-type MMTV integration site family, member 11 (WNT11, K01384): human WNT11
- wingless-type MMTV integration site family, member 16 (WNT16, K01558): human WNT16
- adenomatosis polyposis coli protein (APC, K02085): human APC2, APC
- cyclin-dependent kinase 4 (CDK4, K02089) [EC 2.7.11.22]: human CDK4
- cyclin-dependent kinase 6 (CDK6, K02091) [EC 2.7.11.22]: human CDK6
- catenin beta 1 (CTNNB1, K02105): human CTNNB1
- axin 1 (AXIN1, K02157): human AXIN1
- Bcl-2-antagonist of cell death (BAD, K02158): human BAD
- apoptosis regulator BAX (BAX, K02159): human BAX
- frizzled 2 (FZD2, K02235): human FZD2
- frizzled 3 (FZD3, K02329): human FZD3
- segment polarity protein dishevelled (DVL, K02353): human DVL1, DVL2, DVL3
- frizzled 4 (FZD4, fz4, K02354): human FZD4
- frizzled 5/8 (FZD5_8, fz2, K02375): human FZD5, FZD8
- frizzled 6 (FZD6, K02376): human FZD6
- frizzled 1/7 (FZD1_7, fz, K02432): human FZD1, FZD7
- transcription factor 7 (TCF7, TCF-1, K02620): human TCF7
- phosphoinositide-3-kinase regulatory subunit alpha/beta/delta (PIK3R1_2_3, K02649): human P3R3URF-PIK3R3, PIK3R5, PIK3R1, PIK3R2, PIK3R3
- classical protein kinase C alpha type (PRKCA, K02677) [EC 2.7.11.13]: human PRKCA, PRKCB, PRKCG; budding yeast PKC1
- GTPase HRas (HRAS, K02833): human HRAS
- frizzled 9/10 (FZD9_10, CD349_50, K02842): human FZD10, FZD9
- low density lipoprotein receptor-related protein 5/6 (LRP5_6, K03068): human LRP6, LRP5
- frequently rearranged in advanced T-cell lymphomas 1 (FRAT1, K03069): human FRAT1
- glycogen synthase kinase 3 beta (GSK3B, K03083) [EC 2.7.11.26]: human GSK3B
- frequently rearranged in advanced T-cell lymphomas 2 (FRAT2, K03096): human FRAT2
- son of sevenless (SOS, K03099): human SOS1, SOS2; budding yeast CDC25
- wingless-type MMTV integration site family, member 1 (WNT1, K03209): human WNT1
- DNA polymerase kappa (POLK, K03511) [EC 2.7.7.7]: human POLK
- epidermal growth factor receptor (EGFR, ERBB1, K04361) [EC 2.7.10.1]: human EGFR
- growth factor receptor-bound protein 2 (GRB2, K04364): human GRB2
- B-Raf proto-oncogene serine/threonine-protein kinase (BRAF, K04365) [EC 2.7.11.1]: human BRAF
- RAF proto-oncogene serine/threonine-protein kinase (RAF1, K04366) [EC 2.7.11.1]: human RAF1
- mitogen-activated protein kinase kinase 1 (MAP2K1, MEK1, K04368) [EC 2.7.12.2]: human MAP2K1
- mitogen-activated protein kinase kinase 2 (MAP2K2, MEK2, K04369) [EC 2.7.12.2]: human MAP2K2
- mitogen-activated protein kinase 1/3 (ERK, MAPK1_3, K04371) [EC 2.7.11.24]: human MAPK1, MAPK3; budding yeast FUS3, KSS1
- ETS domain-containing protein Elk-1 (ELK1, K04375): human ELK1
- Myc proto-oncogene protein (MYC, K04377): human MYC
- axin 2 (AXIN2, K04385): human AXIN2
- TGF-beta receptor type-2 (TGFBR2, K04388) [EC 2.7.11.30]: human TGFBR2
- growth arrest and DNA-damage-inducible protein (GADD45, K04402): human GADD45G, GADD45A, GADD45B
- tumor protein p53 (TP53, P53, K04451): human TP53
- RAC serine/threonine-protein kinase (AKT, K04456) [EC 2.7.11.1]: human AKT3, AKT1, AKT2
- transcription factor 7-like 1 (TCF7L1, K04490): human TCF7L1
- transcription factor 7-like 2 (TCF7L2, K04491): human TCF7L2
- lymphoid enhancer-binding factor 1 (LEF1, K04492): human LEF1
- mothers against decapentaplegic homolog 2 (SMAD2, K04500): human SMAD2, SMAD3
- mothers against decapentaplegic homolog 4 (SMAD4, K04501): human SMAD4
- G1/S-specific cyclin-D1 (CCND1, K04503): human CCND1
- Bcl-2-like 1 (apoptosis regulator Bcl-X) (BCL2L1, bcl-xL, K04570): human BCL2L1
- TGF-beta receptor type-1 (TGFBR1, ALK5, K04674) [EC 2.7.11.30]: human TGFBR1
- ribosomal protein S6 kinase beta (RPS6KB, K04688) [EC 2.7.11.1]: human RPS6KB1, RPS6KB2
- insulin-like growth factor 1 receptor (IGF1R, CD221, K05087) [EC 2.7.10.1]: human IGF1R
- proto-oncogene tyrosine-protein kinase Met (MET, HGFR, K05099) [EC 2.7.10.1]: human MET
- hepatocyte growth factor (HGF, K05460): human HGF
- nuclear factor erythroid 2-related factor 2 (NFE2L2, NRF2, K05638): human NFE2L2
- actin beta/gamma 1 (ACTB_G1, K05692): human ACTB, ACTG1
- phosphatidylinositol phospholipase C, gamma-2 (PLCG2, K05859) [EC 3.1.4.11]: human PLCG2
- SHC-transforming protein 1 (SHC1, K06279): human SHC2, SHC4, SHC3, SHC1
- retinoblastoma-associated protein (RB1, K06618): human RB1
- transcription factor E2F3 (K06620): human E2F1, E2F3
- cyclin-dependent kinase inhibitor 2A (CDKN2A, P16, K06621): human CDKN2A
- cyclin-dependent kinase inhibitor 1A (CDKN1A, P21, K06625): human CDKN1A
- serine/threonine-protein kinase mTOR (MTOR, FRAP, K07203) [EC 2.7.11.1]: human MTOR; budding yeast TOR1, TOR2
- GTPase KRas (KRAS, KRAS2, K07827): human KRAS; budding yeast RAS2, RAS1
- GTPase NRas (NRAS, K07828): human NRAS
- transforming growth factor, alpha (TGFA, K08774): human TGFA
- A-Raf proto-oncogene serine/threonine-protein kinase (ARAF, ARAF1, K08845) [EC 2.7.11.1]: human ARAF
- casein kinase 1, alpha (CSNK1A, K08957) [EC 2.7.11.1]: human CSNK1A1L, CSNK1A1
- transcription factor E2F2 (K09389): human E2F2
- GRB2-associated-binding protein 1 (GAB1, K09593): human GAB1
- DNA damage-binding protein 2 (DDB2, K10140): human DDB2
- kelch-like protein 19 (KLHL19, KEAP1, K10456): human KEAP1
- telomerase reverse transcriptase (TERT, EST2, K11126) [EC 2.7.7.49]: human TERT; budding yeast EST2
- actin-like protein 6A (ACTL6A, INO80K, K11340): human ACTL6A
- SWI/SNF-related matrix-associated actin-dependent regulator of chromatin subfamily A member 2/4 (SMARCA2_4, K11647) [EC 5.6.2.-]: human SMARCA2, SMARCA4
- SWI/SNF-related matrix-associated actin-dependent regulator of chromatin subfamily B member 1 (SMARCB1, SNF5, K11648): human SMARCB1; budding yeast SNF5
- SWI/SNF-related matrix-associated actin-dependent regulator of chromatin subfamily C (SMARCC, K11649): human SMARCC1, SMARCC2
- SWI/SNF-related matrix-associated actin-dependent regulator of chromatin subfamily D (SMARCD, K11650): human SMARCD1, SMARCD2, SMARCD3
- SWI/SNF-related matrix-associated actin-dependent regulator of chromatin subfamily E member 1 (SMARCE1, K11651): human SMARCE1
- actin-like protein 6B (ACTL6B, K11652): human ACTL6B
- AT-rich interactive domain-containing protein 1 (ARID1, K11653): human ARID1B, ARID1A
- bromodomain-containing protein 7 (BRD7, K11723): human BRD7
- protein polybromo-1 (PBRM1, PB1, K11757): human PBRM1
- AT-rich interactive domain-containing protein 2 (ARID2, K11765): human ARID2
- transforming growth factor beta-1 (TGFB1, K13375): human TGFB1
- transforming growth factor beta-2 (TGFB2, K13376): human TGFB2
- transforming growth factor beta-3 (TGFB3, K13377): human TGFB3
- insulin-like growth factor 2 (IGF2, K13769): human IGF2
- Bcl-2 homologous antagonist/killer (BAK, BAK1, K14021): human BAK1
- SHC-transforming protein 2 (SHC2, K17447): human SHC2
- SHC-transforming protein 3 (SHC3, K17448): human SHC3
- SHC-transforming protein 4 (SHC4, K17449): human SHC4
- transcription factor E2F1 (K17454): human E2F1
- classical protein kinase C beta type (PRKCB, K19662) [EC 2.7.11.13]: human PRKCB
- classical protein kinase C gamma type (PRKCG, K19663) [EC 2.7.11.13]: human PRKCG
- thioredoxin reductase (NADPH) (TXNRD, K22182) [EC 1.8.1.9]: human TXNRD2, TXNRD3, TXNRD1
- telomerase RNA component (TERC, K22183): human TERC
- BRG1-associated factor 45A (BAF45A, PHF10, K22197): human PHF10
- zinc finger protein neuro-d4/cer-d4 (DPF1_3, K22198): human DPF3, DPF1
- mothers against decapentaplegic homolog 3 (SMAD3, K23605): human SMAD3
- glutathione S-transferase P (GSTP, K23790) [EC 2.5.1.18]: human GSTP1

## Compounds
- Hydrogen peroxide (C00027)
- DNA (C00039)
- Calcium cation (C00076)
- Diacylglycerol (C00165)
- Nitric oxide (C00533)
- Superoxide (C00704)
- D-myo-Inositol 1,4,5-trisphosphate (C01245)
- Acrolein (C01471)
- Phosphatidylinositol-3,4,5-trisphosphate (C05981)
- Vinyl chloride (C06793)
- Aflatoxin B1 (C06800)
- Hydroxyl radical (C16844)
- Hydroperoxyl radical (C21641)
- 4-Hydroxynonenal (C21642)

Name of this pathway: Hepatocellular carcinoma
KEGG reference pathway map05225
Class: Human Diseases > Cancer: specific types

Hepatocellular carcinoma (HCC) is a major type of primary liver cancer and one of the rare human neoplasms etiologically linked to viral factors. It has been shown that, after HBV/HCV infection and alcohol or aflatoxin B1 exposure, genetic and epigenetic changes occur. The recurrent mutated genes were found to be highly enriched in multiple key driver signaling processes, including telomere maintenance, TP53, cell cycle regulation, the Wnt/beta-catenin pathway (CTNNB1 and AXIN1), the phosphatidylinositol-3 kinase (PI3K)/AKT/mammalian target of rapamycin (mTOR) pathway. Recent studies using whole-exome sequencing have revealed recurrent mutations in new driver genes involved in the chromatin remodelling (ARID1A and ARID2) and the oxidative stress (NFE2L2) pathways.

## Network elements (human)
- Mutation-activated MET to RAS-ERK signaling pathway (N00005)
- Mutation-activated MET to PI3K signaling pathway (N00044)
- Mutation-activated PI3K to PI3K signaling pathway (N00049)
- Mutation-inactivated PTEN to PI3K signaling pathway (N00052)
- Mutation-activated CTNNB1 to Wnt signaling pathway (N00058)
- FZD7-overexpression to Wnt signaling pathway (N00059)
- Deleted p16(INK4a) to p16-cell cycle G1/S (N00071)
- Loss of RB1 to cell cycle G1/S (N00074)
- Mutation-inactivated TP53 to transcription (N00115)
- TGFA-overexpression to PLCG-PKC signaling pathway (N00228)
- TGFA-overexpression to RAS-ERK signaling pathway (N00230)
- TGFA-overexpression to PI3K signaling pathway (N00232)
- IGF2-overexpression to RAS-ERK signaling pathway (N00235)
- IGF2-overexpression to PI3K signaling pathway (N00236)
- IGF1R-overexpression to RAS-ERK signaling pathway (N00237)
- IGF1R-overexpression to PI3K signaling pathway (N00238)
- TERT-overexpression to telomerase activity (N00240)
- TGFBR2-reduced expression to TGF-beta signaling pathway (N00241)
- Mutation-inactivated AXIN to Wnt signaling pathway (N00242)
- Mutation-inactivated KEAP1 to KEAP1-NRF2 signaling pathway (N00244)
- Mutation-activated NRF2 to KEAP1-NRF2 signaling pathway (N00245)
- HGF-overexpression to RAS-ERK signaling pathway (N00246)
- HGF-overexpression to PI3K signaling pathway (N00247)
- MET-overexpression to RAS-ERK signaling pathway (N00248)
- MET-overexpression to PI3K signaling pathway (N00249)

## Diseases
- Hepatocellular carcinoma (H00048)

## Related pathways
- MAPK signaling pathway (map04010)
- Calcium signaling pathway (map04020)
- Cell cycle (map04110)
- p53 signaling pathway (map04115)
- PI3K-Akt signaling pathway (map04151)
- Wnt signaling pathway (map04310)
- TGF-beta signaling pathway (map04350)
- Non-alcoholic fatty liver disease (map04932)
- Alcoholic liver disease (map04936)
- Hepatitis C (map05160)
- Hepatitis B (map05161)

## References
- Whittaker S et al. The role of signaling pathways in the development and treatment of hepatocellular carcinoma. Oncogene 29:4989-5005 (2010) doi:10.1038/onc.2010.236
- Zucman-Rossi J et al. Genetic Landscape and Biomarkers of Hepatocellular Carcinoma. Gastroenterology 149:1226-1239.e4 (2015) doi:10.1053/j.gastro.2015.05.061
- Villanueva A et al. Genomics and signaling pathways in hepatocellular carcinoma. Semin Liver Dis 27:55-76 (2007) doi:10.1055/s-2006-960171
- Breuhahn K et al. Dysregulation of growth factor signaling in human hepatocellular carcinoma. Oncogene 25:3787-800 (2006) doi:10.1038/sj.onc.1209556
- Minguez B et al. Pathogenesis of hepatocellular carcinoma and molecular therapies. Curr Opin Gastroenterol 25:186-94 (2009) doi:10.1097/MOG.0b013e32832962a1
- Kudo M. Signaling pathway and molecular-targeted therapy for hepatocellular carcinoma. Dig Dis 29:289-302 (2011) doi:10.1159/000327562
- Nault JC and Zucman-Rossi J. Genetics of hepatocellular carcinoma: the next generation. J Hepatol 60:224-6 (2014) doi:10.1016/j.jhep.2013.08.019
- Rocken C and Carl-McGrath S. Pathology and pathogenesis of hepatocellular carcinoma. Dig Dis 19:269-78 (2001) doi:10.1159/000050693
- Cornella H et al. Molecular pathogenesis of hepatocellular carcinoma. Alcohol Clin Exp Res 35:821-5 (2011) doi:10.1111/j.1530-0277.2010.01406.x
- Niu ZS et al. Genetic alterations in hepatocellular carcinoma: An update. World J Gastroenterol 22:9069-9095 (2016) doi:10.3748/wjg.v22.i41.9069
- Tannapfel A and Wittekind C. Genes involved in hepatocellular carcinoma: deregulation in cell cycling and apoptosis. Virchows Arch 440:345-52 (2002) doi:10.1007/s00428-002-0617-x
- Shiraha H et al. Human hepatocyte carcinogenesis (review). Int J Oncol 42:1133-8 (2013) doi:10.3892/ijo.2013.1829
- Nault JC et al. High frequency of telomerase reverse-transcriptase promoter somatic mutations in hepatocellular carcinoma and preneoplastic lesions. Nat Commun 4:2218 (2013) doi:10.1038/ncomms3218
- Guichard C et al. Integrated analysis of somatic mutations and focal copy-number changes identifies key genes and pathways in hepatocellular carcinoma. Nat Genet 44:694-8 (2012) doi:10.1038/ng.2256
- Praslicka BJ et al. The complex role of NRF2 in cancer: a genomic view Curr Opin Toxicol 1:37-45 (2016) doi:10.1016/j.cotox.2016.09.003
- Kansanen E et al. The Keap1-Nrf2 pathway: Mechanisms of activation and dysregulation in cancer. Redox Biol 1:45-9 (2013) doi:10.1016/j.redox.2012.10.001
- Taguchi K et al. Molecular mechanisms of the Keap1-Nrf2 pathway in stress response and cancer evolution. Genes Cells 16:123-40 (2011) doi:10.1111/j.1365-2443.2010.01473.x
- Klaunig JE et al. Oxidative stress and oxidative damage in carcinogenesis. Toxicol Pathol 38:96-109 (2010) doi:10.1177/0192623309356453
- Krupp G et al. Telomerase, immortality and cancer. Biotechnol Annu Rev 6:103-40 (2000) doi:10.1016/S1387-2656(00)06020-8
- Jafri MA et al. Roles of telomeres and telomerase in cancer, and advances in telomerase-targeted therapies. Genome Med 8:69 (2016) doi:10.1186/s13073-016-0324-x
- Shay JW. Role of Telomeres and Telomerase in Aging and Cancer. Cancer Discov 6:584-93 (2016) doi:10.1158/2159-8290.CD-16-0062
- Granito A et al. c-MET receptor tyrosine kinase as a molecular target in advanced hepatocellular carcinoma. J Hepatocell Carcinoma 2:29-38 (2015) doi:10.2147/JHC.S77038
- Vita M and Henriksson M. The Myc oncoprotein as a therapeutic target for human cancer. Semin Cancer Biol 16:318-30 (2006) doi:10.1016/j.semcancer.2006.07.015
- Qu A et al. Role of Myc in hepatocellular proliferation and hepatocarcinogenesis. J Hepatol 60:331-8 (2014) doi:10.1016/j.jhep.2013.09.024
- PubMed ids linked to this entry: 11193292, 11935086, 11956813, 16799620, 16934487, 17295177, 19387255, 20019356, 20639898, 21251164, 21303380, 21829020, 22561517, 23426905, 23887712, 23994386, 24024136, 24096051, 26099527, 27029895, 27323951, 27508192, 27895396
